tRNA Charging in Shigella dysenteriae Sd197
Subsystem of iSDY_1059, a genome-scale metabolic model of Shigella dysenteriae Sd197. It holds 22 reactions and 23 genes.

reaction | equation | compartment | EC | gene rule | PMID
ALATRS: Alanyl-tRNA synthetase | L-Alanine + ATP + TRNA(Ala) → L-Alanyl-tRNA(Ala) + AMP + Diphosphate | cytosol | 6.1.1.7 | alaS [SDY_2893] | -
ASNTRS: Asparaginyl-tRNA synthetase | L-Asparagine + ATP + TRNA Asn → AMP + L-Asparaginyl-tRNA(Asn) + Diphosphate | cytosol | 6.1.1.22 | asnS [SDY_2327] | -
ARGTRS: Arginyl-tRNA synthetase | L-Arginine + ATP + TRNA(Arg) → AMP + L-Arginyl-tRNA(Arg) + Diphosphate | cytosol | 6.1.1.19 | argS [SDY_1180] | -
ASPTRS: Aspartyl-tRNA synthetase | L-Aspartate + ATP + TRNA(Asp) → AMP + L-Aspartyl-tRNA(Asp) + Diphosphate | cytosol | 6.1.1.12, 6.1.1.23 | aspS [SDY_1153] | -
CYSTRS: Cysteinyl-tRNA synthetase | ATP + L-Cysteine + TRNA(Cys) → AMP + L-Cysteinyl-tRNA(Cys) + Diphosphate | cytosol | 6.1.1.16, 6.1.1.15 | cysS [SDY_0278] | -
GLNTRS: Glutaminyl-tRNA synthetase | ATP + L-Glutamine + TRNA(Gln) → AMP + L-Glutaminyl-tRNA(Gln) + Diphosphate | cytosol | 6.1.1.18 | glnS [SDY_0614] | -
GLYTRS: Glycyl-tRNA synthetase | ATP + Glycine + TRNA(Gly) → AMP + Glycyl-tRNA(Gly) + Diphosphate | cytosol | 6.1.1.14 | glyS [SDY_4345] and glyQ [SDY_4344] | -
HISTRS: Histidyl-tRNA synthetase | ATP + L-Histidine + TRNA(His) → AMP + L-Histidyl-tRNA(His) + Diphosphate | cytosol | 6.1.1.21 | hisS [SDY_2710] | -
LEUTRS: Leucyl-tRNA synthetase | ATP + L-Leucine + TRNA(Leu) → AMP + L-Leucyl-tRNA(Leu) + Diphosphate | cytosol | 6.1.1.4 | leuS [SDY_0564] | -
LYSTRS: Lysyl-tRNA synthetase | ATP + L-Lysine + TRNA(Lys) → AMP + L-Lysine-tRNA (Lys) + Diphosphate | cytosol | 6.1.1.6 | lysS [SDY_3192] | -
METTRS: Methionyl-tRNA synthetase | ATP + L-Methionine + TRNA(Met) → AMP + L-Methionyl-tRNA (Met) + Diphosphate | cytosol | 6.1.1.10 | metG [SDY_2181] | -
FMETTRS: Methionyl-tRNA formyltransferase | 10-Formyltetrahydrofolate + L-Methionyl-tRNA (Met) → N-Formylmethionyl-tRNA + H+ + 5,6,7,8-Tetrahydrofolate | cytosol | 2.1.2.9 | fmt [SDY_3464] | -
PHETRS: Phenylalanyl-tRNA synthetase | ATP + L-Phenylalanine + TRNA(Phe) → AMP + L-Phenylalanyl-tRNA(Phe) + Diphosphate | cytosol | 6.1.1.20 | pheT [SDY_1808] and pheS [SDY_1809] | -
ILETRS: Isoleucyl-tRNA synthetase | ATP + L-Isoleucine + TRNA(Ile) → AMP + L-Isoleucyl-tRNA(Ile) + Diphosphate | cytosol | 6.1.1.5 | ileS [SDY_0048] | -
PROTRS: Prolyl-tRNA synthetase | ATP + L-Proline + TRNA(Pro) → AMP + Diphosphate + L-Prolyl-tRNA(Pro) | cytosol | 6.1.1.15 | proS [SDY_0213] | -
THRTRS: Threonyl-tRNA synthetase | ATP + L-Threonine + TRNA(Thr) → AMP + Diphosphate + L-Threonyl-tRNA(Thr) | cytosol | 6.1.1.3 | thrS [SDY_1814] | -
TRPTRS: Tryptophanyl-tRNA synthetase | ATP + TRNA(Trp) + L-Tryptophan → AMP + Diphosphate + L-Tryptophanyl-tRNA(Trp) | cytosol | 6.1.1.2 | trpS [SDY_3695] | -
TYRTRS: Tyrosyl-tRNA synthetase | ATP + TRNA(Tyr) + L-Tyrosine → AMP + Diphosphate + L-Tyrosyl-tRNA(Tyr) | cytosol | 6.1.1.1 | tyrS [SDY_1860] | -
VALTRS: Valyl-tRNA synthetase | ATP + TRNA(Val) + L-Valine → AMP + Diphosphate + L-Valyl-tRNA(Val) | cytosol | 6.1.1.9 | valS [SDY_4282] | -
SERTRS: Seryl-tRNA synthetase | ATP + L-Serine + TRNA(Ser) → AMP + Diphosphate + L-Seryl-tRNA(Ser) | cytosol | 6.1.1.11 | serS [SDY_2368] | -
SERTRS2: Seryl-tRNA synthetase (selenocystein) | ATP + L-Serine + TRNA(SeCys) → AMP + Diphosphate + L-Seryl-tRNA(Sec) | cytosol | 6.1.1.11 | serS [SDY_2368] | -
SELCYSS: Selenocysteine synthase | Selenophosphate + L-Seryl-tRNA(Sec) → H+ + Phosphate + L-Selenocysteinyl-tRNA(Sec) | cytosol | 2.9.1.1 | selA [SDY_4212] | -